Gab3 mouse PMID:31375526
GO-CAM causal activity model. Organism: Mus musculus.
Gene products: Gab3

Steps, upstream to downstream:
1. activity of Gab3 [mutant phenotype: PMID 31375526]
   is causally upstream of or within response to interleukin-2 [mutant phenotype: PMID 31375526]

2. activity of Gab3 [mutant phenotype: PMID 31375526]
   is causally upstream of or within response to interleukin-15 [mutant phenotype: PMID 31375526]

3. activity of Gab3 [mutant phenotype: PMID 31375526]
   is causally upstream of or within step 4 (cell growth) [mutant phenotype: PMID 31375526]

4. cell growth
   occurs in: mature NK T cell [PMID 31375526]

5. activity of Gab3 [mutant phenotype: PMID 31375526]
   is causally upstream of or within MAPK cascade [mutant phenotype: PMID 31375526]

6. activity of Gab3 [mutant phenotype: PMID 31375526]
   is causally upstream of or within step 7 (blood vessel remodeling) [mutant phenotype: PMID 31375526]

7. blood vessel remodeling
   occurs in: spiral artery [PMID 31375526]

8. activity of Gab3 [mutant phenotype: PMID 31375526]
   is causally upstream of or within step 9 (trophoblast cell migration) [mutant phenotype: PMID 31375526]

9. trophoblast cell migration
   occurs in: decidua basalis [PMID 31375526]